Type: small molecule
Organism: Homo sapiens

Curated causal relations that act on it:
- Nucleolar ribonuclease P complex (complex: RPP25, RPP40, POP7, RPP14, POP4, RPP38, RPP30, RPP21, POP1, POP5) up-regulates the quantity of [this small molecule] by chemical modification.
  Evidence (PMID 30454648; Homo sapiens): Ribonuclease (RNase) P is a ubiquitous ribozyme that cleaves the 5' leader from precursor tRNAs. Here, we report cryo-electron microscopy structures of the human nuclear RNase P alone and in complex with tRNAVal. Human RNase P is a large ribonucleoprotein complex that contains 10 protein components and one catalytic RNA.
- RNA Polymerase III (complex: POLR3A, POLR1C, POLR3G, CRCP, POLR3D, POLR1D, POLR2E, POLR2H, POLR2K, POLR2F, POLR2L, POLR3C, POLR3F, POLR3E, POLR3B, POLR3K, POLR3H) up-regulates the quantity of [this small molecule] by chemical modification.
  Evidence (PMID 27911719; Homo sapiens): RNAPIII is specialized for transcription of short, abundant nonprotein-coding RNA transcripts. In addition to all tRNAs, RNAPIII transcribes the 5S rRNA and other essential RNAs, including the U6 small nuclear RNA (snRNA), the snR52 small nucleolar RNA and the RNA components of the signal recognition particle (SRP1) and RNase P (RPR1)
- VARS1 (Valine--tRNA ligase) down-regulates the quantity of [this small molecule] by chemical modification.
  Evidence (PMID 30755602; Homo sapiens): Aminoacyl-tRNA synthetases (ARSs) function to transfer amino acids to cognate tRNA molecules, which are required for protein translation. VARS encodes the only known valine cytoplasmic-localized aminoacyl-tRNA synthetase.

Regulated entity: tRNA(Val)
Identifier: CHEBI:29183